Nrf2 modulates inflammation and apoptosis
Nrf2-mediated therapeutic effects of dietary flavones in different diseases. Wenkai Huang, et al. Front Pharmacol. 2023;14(NA):1240433. PMC10520786, F3

Nrf2 modulates inflammation and apoptosis. Firstly, there are interactions between the Nrf2 and NF-κB pathways. Besides, Nrf2 activation could scavenge ROS, which directly or indirectly stimulates the three ways of apoptosis.

Possible Homo sapiens genes, matched automatically to the figure's text: KEAP1, BAX, MT-CO2
